Curated chemical-gene interactions, Comparative Toxicogenomics Database
Organism: Homo sapiens

The compound results in increased activity of protein:
- ACHE, BCHE (PMID 27358236)

The compound metabolite results in decreased activity of protein:
- ACHE (PMID 15876422)

The compound results in increased secretion of protein:
- GPT (PMID 36442613)

Interactions in context:
- [asoxime chloride co-treated with the compound] affects the reaction [tabun results in decreased activity of ACHE protein] (PMID 27153754)
- Donepezil inhibits the reaction [the compound metabolite results in decreased activity of ACHE protein] (PMID 25522658)
- Donepezil promotes the reaction [the compound inhibits the reaction [Sarin results in decreased activity of ACHE protein]] (PMID 25522658)
- Edrophonium inhibits the reaction [the compound metabolite results in decreased activity of ACHE protein] (PMID 25522658)
- Edrophonium promotes the reaction [the compound inhibits the reaction [Sarin results in decreased activity of ACHE protein]] (PMID 25522658)
- Galantamine inhibits the reaction [the compound metabolite results in decreased activity of ACHE protein] (PMID 25522658)
- Galantamine promotes the reaction [the compound inhibits the reaction [Sarin results in decreased activity of ACHE protein]] (PMID 25522658)
- Imipramine inhibits the reaction [the compound metabolite results in decreased activity of ACHE protein] (PMID 25522658)
- Imipramine promotes the reaction [the compound inhibits the reaction [Sarin results in decreased activity of ACHE protein]] (PMID 25522658)
- the compound affects the reaction [cyclohexyl methylphosphonofluoridate results in decreased activity of ACHE protein] (PMID 27153754)
- the compound affects the reaction [Sarin results in decreased activity of ACHE protein] (PMID 38446233)
- the compound affects the reaction [tabun results in decreased activity of ACHE protein] (PMID 17370251, 27153754)
- the compound affects the reaction [VX-agent results in decreased activity of ACHE protein] (PMID 38446233)
- [the compound co-treated with asoxime chloride] inhibits the reaction [cyclohexyl methylphosphonofluoridate results in decreased activity of ACHE protein] (PMID 27153754)
- [the compound co-treated with asoxime chloride] inhibits the reaction [Sarin results in decreased activity of ACHE protein] (PMID 27153754)
- the compound inhibits the reaction [Chlorfenvinphos results in decreased activity of ACHE protein] (PMID 8783813)
- the compound inhibits the reaction [Chlorpyrifos results in decreased activity of ACHE protein] (PMID 21983245)
- the compound inhibits the reaction [cyclohexyl methylphosphonofluoridate analog results in decreased activity of ACHE protein] (PMID 22982773)
- the compound inhibits the reaction [cyclohexyl methylphosphonofluoridate results in decreased activity of ACHE protein] (PMID 17370251, 22982773, 25522658)
- the compound inhibits the reaction [Diazinon results in decreased activity of ACHE protein] (PMID 21983245)
- the compound inhibits the reaction [Dichlorvos results in decreased activity of ACHE protein] (PMID 8783813)
- the compound inhibits the reaction [dicrotophos results in decreased activity of ACHE protein] (PMID 8783813)
- the compound inhibits the reaction [dimethoxon results in decreased activity of ACHE protein] (PMID 8783813)
- the compound inhibits the reaction [ethylparaoxon results in decreased activity of ACHE protein] (PMID 18804659, 20669006)
- the compound inhibits the reaction [heptenophos results in decreased activity of ACHE protein] (PMID 8783813)
- the compound inhibits the reaction [Isoflurophate results in decreased activity of ACHE protein] (PMID 18344198)
- the compound inhibits the reaction [leptophos oxon results in decreased activity of ACHE protein] (PMID 21673941)
- the compound inhibits the reaction [malaoxon results in decreased activity of ACHE protein] (PMID 8783813)
- the compound inhibits the reaction [Malathion results in decreased activity of ACHE protein] (PMID 21983245)
- the compound inhibits the reaction [methamidophos results in decreased activity of ACHE protein] (PMID 21673941, 22982773, 26200596)
- the compound inhibits the reaction [methyl demeton results in decreased activity of ACHE protein] (PMID 19793545, 8783813)
- the compound inhibits the reaction [methylparaoxon results in decreased activity of ACHE protein] (PMID 22982773)
- the compound inhibits the reaction [Mevinphos results in decreased activity of ACHE protein] (PMID 8783813)
- the compound inhibits the reaction [Monocrotophos results in decreased activity of ACHE protein] (PMID 8783813)
- the compound inhibits the reaction [Paraoxon results in decreased activity of ACHE protein] (PMID 17370251, 18617161, 20971170)
- the compound inhibits the reaction [Phosphamidon results in decreased activity of ACHE protein] (PMID 8783813)
- the compound inhibits the reaction [Sarin analog results in decreased activity of ACHE protein] (PMID 19429253, 20105433, 22982773)
- the compound inhibits the reaction [Sarin metabolite results in decreased activity of ACHE protein] (PMID 22982773)
- the compound inhibits the reaction [Sarin results in decreased activity of ACHE protein] (PMID 17370251, 20688148, 22230262)
- the compound inhibits the reaction [tabun analog results in decreased activity of ACHE protein] (PMID 17382909, 20105433, 22982773)
- the compound inhibits the reaction [tabun results in decreased activity of ACHE protein] (PMID 21803135, 22982773, 26070418)
- the compound inhibits the reaction [Trichlorfon results in decreased activity of ACHE protein] (PMID 8783813)
- the compound inhibits the reaction [VX-agent results in decreased activity of ACHE protein] (PMID 17370251, 22982773, 23111374)
- the compound promotes the reaction [Carbaryl results in decreased activity of ACHE protein] (PMID 23962483)
- the compound promotes the reaction [methylphosphonfluoridate results in decreased activity of ACHE protein] (PMID 25240274)
- the compound promotes the reaction [methylphosphonic difluoride results in decreased activity of ACHE protein] (PMID 25240274)
- the compound promotes the reaction [Propoxur results in decreased activity of ACHE protein] (PMID 23962483)
- pralidoxime inhibits the reaction [the compound results in decreased activity of ACHE protein] (PMID 19917271)
- the compound affects the reaction [Sarin results in decreased activity of BCHE protein] (PMID 38446233)
- the compound affects the reaction [VX-agent results in decreased activity of BCHE protein] (PMID 38446233)
- the compound inhibits the reaction [Malathion results in decreased activity of BCHE protein] (PMID 21983245)
- the compound inhibits the reaction [methyl demeton results in decreased activity of BCHE protein] (PMID 19793545)
- the compound inhibits the reaction [Paraoxon results in decreased activity of BCHE protein] (PMID 27693733)
- the compound inhibits the reaction [Sarin results in decreased activity of BCHE protein] (PMID 30763608)
- the compound inhibits the reaction [tabun results in decreased activity of BCHE protein] (PMID 27693733)
- the compound inhibits the reaction [Trichlorfon results in decreased activity of BCHE protein] (PMID 18825528)
- the compound inhibits the reaction [VX-agent results in decreased activity of BCHE protein] (PMID 27358236, 27693733)
- [malaoxon co-treated with the compound] results in increased secretion of GOT1 protein (PMID 36442613)
- PON1 protein results in increased hydrolysis of the compound metabolite (PMID 15876422)

Effects on cell and tissue processes:
- the compound results in increased apoptotic process, in Hep G2 Cells (PMID 30682493)
- the compound inhibits the reaction [Sarin results in decreased cholinesterase activity], in Intestine, Small (PMID 30763608)
- the compound inhibits the reaction [[Sarin results in decreased cholinesterase activity] which results in decreased activity of ACHE protein], in Intestine, Small (PMID 30763608)
- the compound inhibits the reaction [[Sarin results in decreased cholinesterase activity] which results in decreased activity of BCHE protein], in Intestine, Small (PMID 30763608)
- PON1 protein mutant form promotes the reaction [[Atropine co-treated with the compound] inhibits the reaction [Paraoxon results in decreased cholinesterase activity]], in Blood (PMID 27256520)
- the compound results in increased lipid catabolic process, in Hep G2 Cells, Intracellular Space (PMID 30682493)
- [the compound results in increased activity of ACHE protein] which results in increased organophosphate catabolic process, in Blood (PMID 27358236)
- [[the compound results in increased activity of ACHE protein] which results in increased organophosphate catabolic process] which results in decreased abundance of VX-agent, in Blood (PMID 27358236)
- [the compound results in increased activity of BCHE protein] which results in increased organophosphate catabolic process, in Blood (PMID 27358236)
- [[the compound results in increased activity of BCHE protein] which results in increased organophosphate catabolic process] which results in decreased abundance of VX-agent, in Blood (PMID 27358236)
- the compound inhibits the reaction [Adenosine Diphosphate results in increased platelet aggregation], in Plasma (PMID 16307468)
- the compound inhibits the reaction [Arachidonic Acid results in increased platelet aggregation], in Plasma (PMID 16307468)
- the compound results in increased protein modification process, in Hep G2 Cells, Intracellular Space (PMID 30682493)
- the compound inhibits the reaction [Sarin results in increased smooth muscle contraction], in Intestine, Small (PMID 30763608)
- the compound results in increased superoxide anion generation, in Hep G2 Cells, Intracellular Space (PMID 30682493)

Compound: Obidoxime Chloride (MeSH D009768)
